Serine/threonine-protein kinase US3 homolog (gene 66, UniProt P09251, HMDBP13407); also called Protein kinase ORF66

Organism: Human herpesvirus 3 strain Dumas
EC: 2.7.11.1
Specific function: Multifunctional serine/threonine kinase that plays a role in several processes including egress of virus particles from the nucleus, modulation of the actin cytoskeleton and inhibition of apoptosis. Phosphorylates proteins 24 and 27, two critical regulators of capsid budding from nucleus to endoplasmic reticulum, thereby facilitating virion egress. Modulates and redistributes host components of the nuclear envelope, including LMNA, emerin/EMD and the nuclear matrix protein MATR3. Phosphorylates envelope glycoprotein B (gB), probably to direct it to the cell surface. Promotes virus intracellular spread by restructuring host cell cytoskeleton. Blocks host apoptosis to extend cell survival and allow efficient viral replication. Promotes viral gene expression by phosphorylating host HDAC2 to reduce viral genome silencing (By similarity). Downregulates class I major histocompatibility complex (MHC-I) surface expression. Additionally, phosphorylates IE62 and targets it to the cytoplasm. The nuclear exclusion of IE62 enables the packaging of abundant levels of IE62 into virions.
Domains: Pkinase (PF00069)

Associated metabolites:
Emerin

Gene Ontology:
Biological process: suppression by virus of host antigen processing and presentation of peptide antigen via MHC class I; suppression by virus of host adaptive immune response; modulation by virus of host chromatin organization; modulation by virus of host apoptotic process
Cellular component: host cell cytoplasm; host cell nucleus
Molecular function: protein threonine kinase activity; protein serine kinase activity; ATP binding

References:
PMID 3018124, PMID 6321154, PMID 2855680, PMID 11533174, PMID 16439528, PMID 17567702, PMID 20962082